# ketol-acid reductoisomerase [NAD(P)+]
EC 1.1.1.383
Class: Oxidoreductases > Acting on the CH-OH group of donors > With NAD+ or NADP+ as acceptor
Systematic name: (2R)-2,3-dihydroxy-3-methylbutanoate:NAD(P)+ oxidoreductase (isomerizing)

Reaction:
(2R)-2,3-dihydroxy-3-methylbutanoate + NAD(P)+ = (2S)-2-hydroxy-2-methyl-3-oxobutanoate + NAD(P)H + H+

Reactions in KEGG:
(R)-2,3-Dihydroxy-3-methylbutanoate + NAD+ <=> (S)-2-Acetolactate + NADH + H+ (R10916)
(R)-2,3-Dihydroxy-3-methylbutanoate + NADP+ <=> (S)-2-Acetolactate + NADPH + H+ (R04439)

Substrates:
(2R)-2,3-dihydroxy-3-methylbutanoate; NAD+; NADP+

Products:
(2S)-2-hydroxy-2-methyl-3-oxobutanoate; NADH; NADPH; H+

Comment:
The enzyme, characterized from the bacteria Hydrogenobaculum sp. and Syntrophomonas wolfei subsp. wolfei and from the archaea Metallosphaera sedula and Ignisphaera aggregans, can use both NADH and NADPH with similar efficiency [cf. EC 1.1.1.86, ketol-acid reductoisomerase (NADP+) and EC 1.1.1.382, ketol-acid reductoisomerase (NAD+)].

History:
EC 1.1.1.383 created 2015

References:
Brinkmann-Chen S et al. Uncovering rare NADH-preferring ketol-acid reductoisomerases. Metab Eng 26:17-22 (2014) PMID:25172159
